EC 1.16.3.4: cuproxidase (BRENDA)
Reaction: 4 Cu+ + 4 H+ + = 4 Cu2+ + 2 H2O
Synonyms: ceruloplasmin, copper efflux oxidase, Cu(I) oxidase, CueO, CuiD, cuprous oxidase, DA2_0547, fet3p, More, multicopper oxidase, multicopper oxidase CueO, YacK
BRENDA pathways: non-pathway related
KEGG pathways: Porphyrin metabolism

Classen, T.; Pietruszka, J.; Schuback, S.M. A new multicopper oxidase from Gram-positive bacterium Rhodococcus erythropolis with activity modulating methionine rich tail (2013), Protein Expr. Purif., 89, 97-108.
Organisms: Rhodococcus erythropolis
Substrates and products: 2,2'-azino-bis(3-ethylbenzthiazoline)-6-sulphonic acid + Cu(I) + O2 -> ?; 2,6-dimethoxyphenol + Cu(I) + O2 -> ?; Cu+ + H+ + O2 -> Cu2+ + H2O
Metals and ions: Cu2+ (upon incubation with Cu2+ ions, low active apo-CueOR is converted into the active holo-CueOR in vivo)
Inhibitors (-): Cu+
Ki: 0.000039 mM for Cu+ (pH 5.5, 30°C, wild-type); 0.00008 mM for Cu+ (pH 5.5, 30°C, mutant containing a deleted methionine-rich C-terminal tail)
KM: 0.00002 mM for Cu+ (pH 5.5, 30°C, mutant containing a deleted methionine-rich C-terminal tail); 0.00008 mM for Cu+ (pH 5.5, 30°C, wild-type)
kcat: 0.038 s-1 for Cu+ (pH 5.5, 30°C, mutant containing a deleted methionine-rich C-terminal tail); 0.155 s-1 for Cu+ (pH 5.5, 30°C, wild-type); 22.15 s-1 for 2,2'-azino-bis(3-ethylbenzthiazoline)-6-sulphonic acid (pH 5.5, 30°C)
Variants: truncated enzyme with a deleted methionine-rich C-terminal tail region shows a decreased turnover and a slightly lower Km value. Ki (Cu+) value increased compared to wild-type. Catalytic efficacy similar to wild-type
Molecular weight: 55000 Da (SDS-PAGE); 55000 Da (SDS-PAGE, apo-CueO)
pH optimum: 5.5 (assay at)
Temperature optimum: 30 °C (assay at)
Thermal stability: 25-45 °C (holo CueO)
Cloning: apo- and holo-form of CueO are expressed in Escherichia coli; apo- and holo-form of CueO are expressed in Escherichia coli as His-tagged fusion proteins
Names used: CueO; enzyme possesses EC 1.10.3.2 laccase activity; multicopper oxidase

Achard, M.E.; Tree, J.J.; Holden, J.A.; Simpfendorfer, K.R.; Wijburg, O.L.; Strugnell, R.A.; Schembri, M.A.; Sweet, M.J.; Jennings, M.P.; McEwan, A.G. The multi-copper-ion oxidase CueO of Salmonella enterica serovar typhimurium is required for systemic virulence (2010), Infect. Immun., 78, 2312-2319 .
Organisms: Salmonella enterica subsp. enterica serovar Typhimurium, Salmonella enterica subsp. enterica serovar Typhimurium ATCC 700720
Protein: cueO (Q8ZRS2) [Salmonella enterica subsp. enterica serovar Typhimurium, Salmonella enterica subsp. enterica serovar Typhimurium ATCC 700720]
Substrates and products: 4 Fe2+ + 4 H+ + O2 -> 4 Fe3+ + 2 H2 (reaction of EC 1.16.3.1) [Salmonella enterica subsp. enterica serovar Typhimurium, Salmonella enterica subsp. enterica serovar Typhimurium ATCC 700720]; [Cu(I)(MeCN4)]PF6+ + 4 H+ + O2 -> ? + 2 H2O [Salmonella enterica subsp. enterica serovar Typhimurium, Salmonella enterica subsp. enterica serovar Typhimurium ATCC 700720]
KM: 0.0344 mM for [Cu(I)(MeCN4)]PF6+ (pH 5, temperature not specified in the publication) [Salmonella enterica subsp. enterica serovar Typhimurium]; 0.0526 mM for Fe2+ (pH 5, temperature not specified in the publication) [Salmonella enterica subsp. enterica serovar Typhimurium]
kcat: 9.3 s-1 for [Cu(I)(MeCN4)]PF6+ (pH 5, temperature not specified in the publication) [Salmonella enterica subsp. enterica serovar Typhimurium]; 16.12 s-1 for Fe2+ (pH 5, temperature not specified in the publication) [Salmonella enterica subsp. enterica serovar Typhimurium]
kcat/KM: 270 mM-1 s-1 for [Cu(I)(MeCN4)]PF6+ (pH 5, temperature not specified in the publication) [Salmonella enterica subsp. enterica serovar Typhimurium]; 306.7 mM-1 s-1 for Fe2+ (pH 5, temperature not specified in the publication) [Salmonella enterica subsp. enterica serovar Typhimurium]
Function: physiological function (Salmonella typhimurium CueO mutant is more sensitive to copper ions than wild-type. In a murine model of infection, the CueO mutant is significantly attenuated, although there is no significant difference in recovery from Peyer's patches and mesenteric lymph nodes. The intracellular survival of the CueO mutant in unprimed or gamma-interferon-primed murine macrophages is not statistically different from that of wild-type Salmonella typhimurium. The CueO mutant does not show greater sensitivity to hydrogen peroxide and its sensitivity to copper ions is not affected by siderophores) [Salmonella enterica subsp. enterica serovar Typhimurium]
Localisation: periplasm [Salmonella enterica subsp. enterica serovar Typhimurium]
Cloning: expression in Escherichia coli [Salmonella enterica subsp. enterica serovar Typhimurium]
Names used: CueO [Salmonella enterica subsp. enterica serovar Typhimurium]; CuiD [Salmonella enterica subsp. enterica serovar Typhimurium]

Kim, C.; Lorenz, W.; Hoopes, J.; Dean, J. Oxidation of phenolate siderophores by the multicopper oxidase encoded by the Escherichia coli yacK gene (2001), J. Bacteriol., 183, 4866-4875 .
Organisms: Escherichia coli
Protein: cueO (P36649)
Substrates and products: 4 Fe2+ + 4 H+ + O2 -> 4 Fe3+ + 2 H2O (reaction of EC 1.16.3.1); enzyme additionally displays phenoloxidase activity, reaction of EC 1.10.3.2. Presence of Fe2+ reduces the apparent phenoloxidase activity, Cu(II) enhances this activity six- to sevenfold
Metals and ions: copper (contains six copper atoms per polypeptide chain and displays optical and electron paramagnetic resonance spectra consistent with the presence of type 1, type 2, and type 3 copper centers. The addition of copper leads to immediate and reversible changes in the optical and electron paramagnetic resonance spectra of the protein, as well as decreased thermal stability of the enzyme and stimulates both the phenoloxidase and ferroxidase activities)
KM: 0.07 mM for Fe2+ (pH 5, 30°C)

Singh, S.K.; Grass, G.; Rensing, C.; Montfort, W.R. Cuprous oxidase activity of CueO from Escherichia coli (2004), J. Bacteriol., 186, 7815-7817 .
Organisms: Escherichia coli
Protein: cueO (P36649)
Substrates and products: 4 Cu+ + 4 H+ + O2 -> 4 Cu2+ + 2 H2O; 4 Fe2+ + 4 H+ + O2 -> 4 Fe3+ + 2 H2O (reaction of EC 1.16.3.1)
KM: 0.09 mM for Cu+ (pH 7, presence of Cu(II), temperature not specified in the publication); 0.129 mM for Fe2+ (pH 5, presence of Cu(II), temperature not specified in the publication); 0.165 mM for Cu+ (pH 5, temperature not specified in the publication); 0.169 mM for Cu+ (pH 5, presence of Cu(II), temperature not specified in the publication)
kcat: 0.95 s-1 for Cu+ (pH 7, presence of Cu(II), temperature not specified in the publication); 3.58 s-1 for Fe2+ (pH 5, presence of Cu(II), temperature not specified in the publication); 10.85 s-1 for Cu+ (pH 5, presence of Cu(II), temperature not specified in the publication); 15.23 s-1 for Cu+ (pH 5, temperature not specified in the publication)
kcat/KM: 10.5 mM-1 s-1 for Cu+ (pH 7, presence of Cu(II), temperature not specified in the publication); 28.3 mM-1 s-1 for Fe2+ (pH 5, presence of Cu(II), temperature not specified in the publication); 65 mM-1 s-1 for Cu+ (pH 5, presence of Cu(II), temperature not specified in the publication); 91.67 mM-1 s-1 for Cu+ (pH 5, temperature not specified in the publication)
Variants: C500S (mutant designed to incapacitate binding of the T1 copper, mutant protein does not support resistance to copper toxicity when placed in a cell line missing a functional CueO gene)
Cloning: expression in Escherichia coli

Roberts, S.; Wildner, G.; Grass, G.; Weichsel, A.; Ambrus, A.; Rensing, C.; Montfort, W. A labile regulatory copper ion lies near the T1 copper site in the multicopper oxidase CueO (2003), J. Biol. Chem., 278, 31958-31963 .
Organisms: Escherichia coli
Protein: cueO (P36649)
Substrates and products: 4 Cu2+ + 2 H2O -> 4 Cu+ + 4 H+ + O2
KM: 0.163 mM for Cu2+ (wild-type, pH 6.5, 23°C); 0.27 mM for Cu2+ (mutant M441L, pH 6.5, 23°C); 0.59 mM for Cu2+ (mutant D439A, pH 6.5, 23°C); 1.6 mM for Cu2+ (mutant D360A, pH 6.5, 23°C); 82 mM for Cu2+ (mutant M355L, pH 6.5, 23°C)
Expression: up-regulated (CueO is expressed under conditions of copper stress)
Variants: D360A (mutation in labile copper coordination sphere, inactive); D439A (mutation in labile copper coordination sphere, 3-4fold increase in Km value for Cu2+); M355L (mutation in labile copper coordination sphere, inactive); M441L (mutation in labile copper coordination sphere. Mutation has affected copper incorporation into the T1 copper site)
Crystal structure: 1.7 A resolution structure of a crystal soaked in CuCl2. A Cu(II) ion is bound to the protein 7.5 A from the T1 copper site in a region rich in methionine residues. The trigonal bipyramidal coordination sphere contains two methionine sulfur atoms, two aspartate carboxylate oxygen atoms, and a water molecule. Asp439 both ligates the labile copper and hydrogen-bonds to His443, which ligates the T1 copper. The type 3 copper atoms of the trinuclear cluster in the structure are bridged by a chloride ion that completes a square planar coordination sphere for the T2 copper atom

Wang, H.; Liu, X.; Zhao, J.; Yue, Q.; Yan, Y.; Gao, Z.; Dong, Y.; Zhang, Z.; Fan, Y.; Tian, J.; Wu, N.; Gong, Y. Crystal structures of multicopper oxidase CueO G304K mutant structural basis of the increased laccase activity (2018), Sci. Rep., 8, 14252 .
Organisms: Escherichia coli
Protein: cueO (P36649) (bifunctional copper oxidase and laccase, cf. EC 1.10.3.2)
Substrates and products: [Cu(I)(MeCN4)]PF6+ + 4 H+ + O2 -> ? + 2 H2O
KM: 0.08 mM for [Cu(I)(MeCN4)]PF6+ (mutant G304K, pH 5, 18°C); 0.427 mM for [Cu(I)(MeCN4)]PF6+ (wild-type, pH 5, 18°C)
Variants: G304K (mutant shows markedly increased the laccase activity. Movements of the regulatory loop combined with the changes of the methionine-rich region may uncover the T1 Cu site allowing greater access of the substrate. Cuprous oxidase activity of mutant G304K is about 20% of wild-type activity, while the Km value is about 4times lower)
Crystal structure: structure of G304K mutant at 1.49 A resolution. The mutant shows dramatic conformational changes in methionine-rich helix and the relative regulatory loop. In the structure of Cu-soaked enzyme, the addition of Cu ions induces further conformational changes in the regulatory loop and methionine-rich helix as a result of the new Cu-binding sites on the enzyme's surface
Names used: CueO; YacK